Regulon: IdnR regulon
Organism: Azorhizobium caulinodans ORS 571
Source: RegPrecise 3
Regulator type: Transcription factor
Regulation mode: repressor
Size: 10 genes in 2 operons
Method: comparative genomics reconstruction; positions are relative to the first gene's start codon
Biological process: Idonate utilization
Effector: L-idonate
Regulator family: LacI
Regulator locus tag: AZC_2611
Regulog: IdnR - Rhizobiales

Regulated operons:
Operon idnO-Atu4687-Atu4688-Atu4689-Atu4690-COG1063
  Site: TTTTGTTACCGATAACATGC at -96 (score 6)
  idnO (AZC_2614): Gluconate 5-dehydrogenase (EC 1.1.1.69)
  Atu4687 (AZC_2615): putative ABC transporter, substrate-binding component
  Atu4688 (AZC_2616): putative ABC transporter, membrane spanning protein
  Atu4689 (AZC_2617): putative ABC transporter, membrane spanning protein
  Atu4690 (AZC_2618): putative ABC transporter, ATPase protein
  COG1063 (AZC_2619): Threonine dehydrogenase and related Zn-dependent dehydrogenases
Operon idnD-SSF54909-idnR-gnd
  Site: GCATGTTATCGGTAACAAAA at -62 (score 6)
  idnD (AZC_2613): L-idonate 5-dehydrogenase (EC 1.1.1.264)
  SSF54909 (AZC_2612): Dimeric alpha-beta barrel
  idnR (AZC_2611): Predicted transcriptional regulator of L-idonate utilization, LacI family
  gnd (AZC_2610): 6-phosphogluconate dehydrogenase EC=1.1.1.44
